Data on one enzyme class from the literature (BRENDA)
Reaction: Hydrolysis of proteins. Preferential cleavage: Leu-/- in small molecule substrates
Substrates and products in Spinacia oleracea: azocasein + H2O -> ? [Aducci 1986a]; Azocoll + H2O -> ? [Aducci 1986a]; Nalpha-benzoyl-Gly 4-nitroanilide + H2O -> Nalpha-benzoyl-Gly + 4-nitroaniline [Aducci 1986a]; Nalpha-benzoyl-L-Ala 4-nitroanilide + H2O -> Nalpha-benzoyl-L-Ala + 4-nitroaniline [Aducci 1986a]; Nalpha-benzoyl-L-Arg 4-nitroanilide + H2O -> Nalpha-benzoyl-L-Arg + 4-nitroaniline [Aducci 1986a]; Nalpha-benzoyl-L-Arg-4-nitroanilide + H2O -> Nalpha-benzoyl-L-Arg + 4-nitroaniline [Aducci 1986a]; Nalpha-benzoyl-L-Leu 4-nitroanilide + H2O -> Nalpha-benzoyl-L-Leu + 4-nitroaniline [Aducci 1986a]; Nalpha-benzoyl-L-Lys 4-nitroanilide + H2O -> Nalpha-benzoyl-L-Lys + 4-nitroaniline [Aducci 1986a]; Nalpha-benzoyl-Val 4-nitroanilide + H2O -> Nalpha-benzoyl-Val + 4-nitroaniline [Aducci 1986a]; Nalpha-carbobenzoxy-Ala 4-nitrophenyl ester + H2O -> Nalpha-carbobenzoxy-Ala + 4-nitrophenol [Aducci 1986b]; Nalpha-carbobenzoxy-Arg 4-nitrophenyl ester + H2O -> Nalpha-carbobenzoxy-Arg + 4-nitrophenol [Aducci 1986b]; Nalpha-carbobenzoxy-Gly 4-nitrophenyl ester + H2O -> Nalpha-carbobenzoxy-Gly + 4-nitrophenol [Aducci 1986b]; Nalpha-carbobenzoxy-Ile 4-nitrophenyl ester + H2O -> Nalpha-carbobenzoxy-Ile + 4-nitrophenol [Aducci 1986b]; Nalpha-carbobenzoxy-Leu 4-nitrophenyl ester + H2O -> Nalpha-carbobenzoxy-Leu + 4-nitrophenol [Aducci 1986b]; Nalpha-carbobenzoxy-Lys 4-nitrophenyl ester + H2O -> Nalpha-carbobenzoxy-Lys + 4-nitrophenol [Aducci 1986b]; Nalpha-carbobenzoxy-Val 4-nitrophenyl ester + H2O -> Nalpha-carbobenzoxy-Val + 4-nitrophenol [Aducci 1986b]
Inhibitors (-) in Spinacia oleracea: diisopropyl fluorophosphate [Aducci 1986a]; Nalpha-tosyl-L-Leu chloromethyl ketone [Aducci 1986a]; phenylmethylsulfonyl fluoride [Aducci 1986a]; Eglin c [Ascenzi 1991]; Soybean Bowman-Birk proteinase inhibitor (and its chymotrypsin and trypsin inhibiting fragments) [Ascenzi 1991]
KM in Spinacia oleracea: 0.05 mM for Nalpha-benzoyl-Leu 4-nitroanilide [Aducci 1986a]; 0.18 mM for Nalpha-benzoyl-Val 4-nitroanilide [Aducci 1986a]; 0.25 mM for Nalpha-benzoyl-Ala 4-nitroanilide [Aducci 1986a]; 0.45 mM for Nalpha-benzoyl-Lys 4-nitroanilide [Aducci 1986a]; 0.47 mM for Nalpha-benzoyl-L-Arg-4-nitroanilide [Aducci 1986a]; 0.63 mM for azocasein [Aducci 1986a]; 0.89 mM for Nalpha-benzoyl-Gly 4-nitroanilide [Aducci 1986a]; Km values are pH-independent [Aducci 1986b]; 0.018 mM for Nalpha-carbobenzoxy-Leu 4-nitrophenyl ester [Aducci 1986b]; 0.065 mM for Nalpha-carbobenzoxy-Ile 4-nitrophenyl ester [Aducci 1986b]; 0.066 mM for Nalpha-carbobenzoxy-Val 4-nitrophenyl ester [Aducci 1986b]; 0.12 mM for Nalpha-carbobenzoxy-Ala 4-nitrophenyl ester [Aducci 1986b]; 0.26 mM for Nalpha-carbobenzoxy-Lys 4-nitrophenyl ester [Aducci 1986b]; 0.28 mM for Nalpha-carbobenzoxy-Arg 4-nitrophenyl ester [Aducci 1986b]; 0.52 mM for Nalpha-carbobenzoxy-Gly 4-nitrophenyl ester [Aducci 1986b]
kcat in Spinacia oleracea: 1.2 s-1 for Nalpha-benzoyl-Gly 4-nitroanilide [Aducci 1986a]; 1.8 s-1 for Nalpha-benzoyl-L-Lys 4-nitroanilide [Aducci 1986a]; 2.1 s-1 for Nalpha-benzoyl-L-Arg-4-nitroanilide [Aducci 1986a]; 4.9 s-1 for Nalpha-benzoyl-L-Ala 4-nitroanilide [Aducci 1986a]; 6.1 s-1 for Nalpha-benzoyl-Val 4-nitroanilide [Aducci 1986a]; 21.3 s-1 for Nalpha-benzoyl-Leu 4-nitroanilide [Aducci 1986a]; the acylation step is the rate-limiting in catalysis [Aducci 1986b]; 21 s-1 for Nalpha-carbobenzoxy-Gly 4-nitrophenyl ester [Aducci 1986b]; 43 s-1 for Nalpha-carbobenzoxy-Arg 4-nitrophenyl ester [Aducci 1986b]; 45 s-1 for Nalpha-carbobenzoxy-Lys 4-nitrophenyl ester [Aducci 1986b]; 94 s-1 for Nalpha-carbobenzoxy-Ala 4-nitrophenyl ester [Aducci 1986b]; 140 s-1 for Nalpha-carbobenzoxy-Ile 4-nitrophenyl ester [Aducci 1986b]; 140 s-1 for Nalpha-carbobenzoxy-Val 4-nitrophenyl ester [Aducci 1986b]; 430 s-1 for Nalpha-carbobenzoxy-Leu 4-nitrophenyl ester [Aducci 1986b]
Specific activity in Spinacia oleracea: 4.5 µmol/min/mg [Aducci 1986a]
Source tissue in Spinacia oleracea: leaf [Aducci 1986a, Aducci 1986b, Ascenzi 1991]
Molecular weight in Spinacia oleracea: 60000 Da (Spinacia oleracea, gel filtration) [Aducci 1986a]
pH optimum in Spinacia oleracea: pI: 4.8 [Aducci 1986a]; 7.5 (approximately) [Aducci 1986b]
Substrates and products in Bacillus cereus: N-succinyl-Ala-Ala-Pro-Leu-p-nitroanilide + H2O -> N-succinyl-Ala-Ala-Pro-Leu + p-nitroaniline [Kim 2005]
Metals and ions in Bacillus cereus: Ca2+ (86% activation at 1 mM) [Kim 2005]; Mg2+ (56% activation at 1 mM) [Kim 2005]; Mn2+ (39% activation at 1 mM) [Kim 2005]
Inhibitors (-) in Bacillus cereus: 1,10-phenanthroline (20% inhibition at 0.01 mM, 55% inhibition at 0.1 mM, 64% inhibition at 0.5 mM) [Kim 2005]; bestatin (6% inhibition at 0.001 mM, 39% inhibition at 0.005 mM, 54% inhibition at 0.01 mM, 57% inhibition at 0.1 mM) [Kim 2005]; Cu2+ (87% inhibition at 1 mM) [Kim 2005]; EDTA (45% inhibition at 0.01 mM, 64% inhibition at 0.1 mM, 84% inhibition at 0.5 mM) [Kim 2005]; EGTA (17% inhibition at 0.01 mM, 44% inhibition at 0.1 mM, 44% inhibition at 0.5 mM) [Kim 2005]; Fe2+ (100% inhibition at 0.1 mM) [Kim 2005]; phenylmethylsulfonyl fluoride (67% inhibition at 0.01 mM, 100% inhibition above 0.1 mM) [Kim 2005]
Ki in Bacillus cereus: 0.0067 mM for bestatin (50 mM Tris-HCl pH 8.0, 37°C, 10 min) [Kim 2005]
KM in Bacillus cereus: 0.315 mM for N-succinyl-Ala-Ala-Pro-Leu-p-nitroanilide (50 mM Tris-HCl pH 8.0, 37°C, 10 min) [Kim 2005]
Source tissue in Bacillus cereus: cell culture [Kim 2005]
pH optimum in Bacillus cereus: 9 [Kim 2005]
pH range in Bacillus cereus: 6-11 [Kim 2005]
Temperature optimum in Bacillus cereus: 60 °C [Kim 2005]
Temperature range in Bacillus cereus: 10-70 °C (30% of activity at 10°C and 70°C) [Kim 2005]
Thermal stability in Bacillus cereus: 70 °C (complete loss of acivity after 30 min at 70°C) [Kim 2005]
Purification in Bacillus cereus: to homogeneity [Kim 2005]

Enzyme: EC 3.4.21.57: Leucyl endopeptidase.
Class: Hydrolases > Acting on peptide bonds (peptidases) > Serine endopeptidases
Synonyms: Proteinase, leucine-specific, Leucine endopeptidase, Proteinase, spinach serine (leucine specific), Spinach leucine-specific serine proteinase, Plant Leu-proteinase, Leucine-specific serine proteinase, Leu-proteinase
Protein in Spinacia oleracea: studied in [Aducci 1986a, Aducci 1986b, Ascenzi 1991]
Protein in Bacillus cereus: studied in [Kim 2005]
Names used in Bacillus cereus: Leucine endopeptidase [Kim 2005]

References:
[Aducci 1986a] Aducci, P.; Ascenzi, P.; Pierini, M.; Ballio, A. Purification and characterization of Leu-proteinase, the leucine specific serine proteinase from spinach (Spinacia oleracea L.) leaves (1986), Plant Physiol., 81, 812-816.
[Aducci 1986b] Aducci, P.; Ascenzi, P.; Ballio, A. Esterolytic properties of leucine-proteinase, the leucine-specific serine proteinase from spinach (Spinacia oleracea L.) leaves. A steady-state and pre-steady-state study (1986), Plant Physiol., 82, 591-593.
[Ascenzi 1991] Ascenzi, P.; Amiconi, G.; Ballio, A.; Bolognesi, M.; Menegatti, E.; Schnebli, H.P.; Aducci, P. Binding of the recombinant proteinase inhibitor eglin c, of the soybean Bowman-Birk proteinase inhibitor and of its chymotrypsin and trypsin inhibiting fragments to Leu-proteinase, the leucine specific serine proteinase from spinach (Spinacia oleracea L.) leaves: thermodynamic study (1991), J. Enzyme Inhib., 4, 283-288.
[Kim 2005] Kim, J.I.; Lee, S.M.; Jung, H.J. Characterization of calcium-activated bifunctional peptidase of the psychrotrophic Bacillus cereus (2005), J. Microbiol., 43, 237-243.